A biochemical reaction

## Equation
ent-Copalyl diphosphate <=> ent-Kaurene + Diphosphate

## Compounds
* Diphosphate (C00013, H4P2O7)
* ent-Copalyl diphosphate (C06089, C20H36O7P2)
* ent-Kaurene (C06090, C20H32)

## Substrate-product pairs
* ent-Copalyl diphosphate / ent-Kaurene (RC01263)

## Pathways
* Diterpenoid biosynthesis (map00904)
* Metabolic pathways (map01100)
* Biosynthesis of secondary metabolites (map01110)

## Modules
* Gibberellin A12 biosynthesis, plants, GAPP => GA12 (M00927)
* Gibberellin A1 biosynthesis, GGPP => GA1 (M00929)

The reaction described above: ent-copalyl-diphosphate diphosphate-lyase
KEGG reaction R05092

## Enzymes
* ent-kaurene synthase (EC 4.2.3.19)

## Orthologs
* ent-kaurene synthase (K04121): Arabidopsis GA2
* ent-copalyl diphosphate/ent-kaurene synthase (CPS-KS, K20657)
* ent-copalyl diphosphate/ent-kaurene/ent-beyerene synthase (CPS-KS, K27636)

## Comment
* multi-step reaction
* following after R02068

## Cross-references
* RHEA: 19528 22223
